hsa-miR-3676-3p
Homo sapiens, miRTarBase

Content: experimentally tested microRNA to target interactions; genes are those of the organism named

Weak evidence from CLASH, PMID 23622248 (6):
CTC1, DAG1, DYNC1LI2, PGD, PIAS4, USP7
